Dipeptide Biosynthesis

ModelSEED biochemistry holds 1 reactions in this class.

Broader classes: Metabolic Regulator Biosynthesis

Reactions placed directly in the class:
RXN-11222.c (rxn21501): ATP + L-Histidine + GABA <=> ADP + Phosphate + H+ + Homocarnosine. EC 6.3.2.11